# Ganglioside GD1a(NeuGc/NeuGc)(d18:0)

SwissLipids class SLM:000758413.
Synonyms: alpha-N-glycoloylneuraminosyl-(2->3)-beta-D-galactosyl-(1->3)-N-acetyl-beta-D-galactosaminyl-(1->4)-[alpha-N-glycoloylneuraminosyl-(2->3)]-beta-D-galactosyl-(1->4)-beta-D-glucosyl-(1<->1')-ceramide(d18:0)(2-)
Parent class: alpha-N-glycoloylneuraminosyl-(2->3)-beta-D-galactosyl-(1->3)-N-acetyl-beta-D-galactosaminyl-(1->4)-[alpha-N-glycoloylneuraminosyl-(2->3)]-beta-D-galactosyl-(1->4)-beta-D-glucosyl-(11')-ceramide(2-) 
Formula: C67H113N4O41R
SMILES: [C@@]1(O[C@H]2[C@H]([C@H](O[C@H]([C@@H]2O)O[C@@H]3[C@H](O[C@@H](OC[C@@H]([C@@H](CCCCCCCCCCCCCCC)O)NC(=O)*)[C@@H]([C@H]3O)O)CO)CO)O[C@H]4[C@@H]([C@H]([C@@H](O)[C@H](O4)CO)O[C@@H]5O[C@@H]([C@@H]([C@@H]([C@H]5O)O[C@]6(O[C@]([C@@H]([C@H](C6)O)NC(CO)=O)([C@@H]([C@@H](CO)O)O)[H])C([O-])=O)O)CO)NC(C)=O)(O[C@]([C@H](NC(=O)CO)[C@H](C1)O)([C@@H]([C@H](O)CO)O)[H])C([O-])=O
ChEBI: CHEBI:142194
Lipid structures in the class: 85